Automatic matches of the figure's words to Homo sapiens gene names (unchecked): CCL2, IL1B, FAS

Caption: Prolonged mechanical loading beyond physiological levels on tenocytes, increases the expression of IL-1β and CCL2. CCL2 attracts monocytes to loading site. Monocytes differentiate into M1 macrophages, which release TNF-α and IL-6. These pro-inflammatory cytokines activate downstream signaling pathways that result in tenocyte apoptosis. TNF-α binds and activates its receptor which activates TRAF leading to necrosis, and the Fas/FasL pathway which is known to upregulate the caspases 3, 8 and 9. IL-6 binds its receptor and activates cytochrome C which leads to the formation of an apoptosome through activation of Apaf-1.
Paper: Alterations in tendon microenvironment in response to mechanical load: potential molecular targets for treatment strategies. Mohamed B Fouda, et al. Am J Transl Res. 2017;9(10):4341-4360. PMC5666046, F3
Pathway figure: Prolonged mechanical loading beyond physiological levels on tenocytes, increases the expression of IL-1B and CCL2
